ASPM (Homo sapiens): relations recorded in Comparative Toxicogenomics Database
Gene-to-gene relations here were derived automatically, often by joining two papers through a shared chemical. They need not mean that one gene acts on the other.

ASPM has its expression controlled by ESR1 [PMID 18310284]; ESR2 [PMID 18310284]; NOG [PMID 27188386].
ASPM has its state changed by OGA.
ASPM is affected by (-)-demecolcine [PMID 23649840]; (-)-epigallocatechin 3-gallate [PMID 22079256]; 1,1,1-Trichloro-2-(o-chlorophenyl)-2-(p-chlorophenyl)ethane [PMID 18204070]; 17beta-estradiol [PMID 16474171, 18310284, 19167446]; 2,3,7,8-tetrachlorodibenzodioxine [PMID 21802500, 32109520, 33387578]; 2-palmitoylglycerol [PMID 37199045]; 3,3',5-triiodo-L-thyronine [PMID 23397585]; 3-Hydroxybenzo[a]pyrene [PMID 26238291]; Arsenic Trioxide [PMID 20458559]; Dasatinib [PMID 20579391]; Enterolactone [PMID 19167446]; FR900359 [PMID 37730182]; N-Nitrosopyrrolidine [PMID 32234424]; N-methyl-4-phenylpyridinium [PMID 24810058]; Resveratrol [PMID 19167446]; Vincristine [PMID 17374387]; acrylamide [PMID 32763439]; aflatoxin B1 [PMID 20106945, 32234424]; all-trans-retinoic acid [PMID 33167477]; aristolochic acid A [PMID 33212167]; atrazine [PMID 22378314]; azathioprine [PMID 22623647]; benzo[a]pyrene [PMID 20064835]; benzo[a]pyrene diol epoxide I [PMID 19150397, 20018196, 20382639, 26238291]; bis(2-chloroethyl) sulfide [PMID 25102026].
ASPM is affected by bisphenol A [PMID 16474171, 19490990, 25181051, 29275510, 32145629, 33243503]; boron nitride [PMID 30644070]; butanal [PMID 26079696]; cadmium atom [PMID 21120746]; cadmium dichloride [PMID 26472689]; caffeine [PMID 35688186]; calcitriol [PMID 21592394]; cisplatin [PMID 21858171, 27594783]; cobalt dichloride [PMID 19376846, 24386269]; copper(II) sulfate [PMID 19549813]; coumestrol [PMID 18310284, 19167446]; cyclosporin A [PMID 20106945, 21632981, 25562108]; diallyl trisulfide [PMID 34995734]; dicrotophos [PMID 28302478]; disodium selenite [PMID 24383545]; dorsomorphin [PMID 27188386]; doxorubicin [PMID 29803840, 30031762]; enzyme inhibitor [PMID 23301498]; ethanol [PMID 29432896]; folic acid [PMID 24657277]; formaldehyde [PMID 23649840]; geldanamycin [PMID 26705709]; genistein [PMID 16474171, 18847459]; leflunomide [PMID 28988120]; lucanthone [PMID 21148553].
ASPM is affected by methamphetamine [PMID 25290377]; methotrexate [PMID 24657277]; paclitaxel [PMID 17374387]; paracetamol [PMID 22230336, 29067470, 33387578]; perfluorononanoic acid [PMID 32588087]; perfluorooctanoic acid [PMID 36326898]; phenethyl isothiocyanate [PMID 26678675]; phytoestrogen [PMID 18310284]; piroxicam [PMID 21858171]; polychlorobiphenyl [PMID 16474171, 21334430]; potassium chromate [PMID 22079256]; progesterone [PMID 18070364]; propanal [PMID 26079696]; quercetin [PMID 21632981]; riboflavin [PMID 20848206]; ribonucleotide; silicon dioxide [PMID 25895662]; sodium arsenite [PMID 29301061]; sodium dodecyl sulfate [PMID 31734321]; sunitinib [PMID 31533062]; testosterone [PMID 21592394]; thimerosal [PMID 27188386]; trichostatin A [PMID 15901671, 26272509, 27188386]; troglitazone [PMID 19140230]; valproic acid [PMID 15901671, 23179753, 27188386, 28001369].
ASPM is affected by vorinostat [PMID 27188386]; zoledronic acid [PMID 24714768].